Pathway figure: Action of ONYX-015
Paper: Does the Antitumor Adenovirus ONYX-015/dl1520 Selectively Target Cells Defective in the p53 Pathway?. Brett R. Dix, et al. J Virol. 2001 Jun;75(12):5443-5447. PMC114255, F1
Text mining of the figure suggests these Homo sapiens genes: RPE65, UVRAG, TP63, CKAP4, PDHA1, DHTKD1, E2F1, E2F2, E2F3, E2F4, E2F5, E2F6, E2F7, E2F8, TP53, TP73, MDM2, CDKN2A, S100A9, CDK2AP2, SUB1, RPP14, LAMTOR2, SF3B6, H3P8, MLIP, AK6, CDKN1A, TCEAL1, NSG1, H3P16, EDNRA

Caption: Proposed mechanism of action of ONYX-015. In normal cells (a), infection with ONYX-015 leads to displacement of E2F from pRb by E1a and a subsequent induction of p53. Overexpression of p53 will lead to cell cycle arrest by activation of p21waf1/cip1, while p53-mediated apoptosis is blocked by the Ad E1b19k protein. This is proposed to attenuate viral replication and prevent cell lysis. Conversely, in cells expressing mutant or no p53 or which are defective in the p53 pathway (b), viral replication and lysis should occur.
